Type: complex
Organism: Homo sapiens

Targets:
[this complex] up-regulates Epigenetic_regulation (phenotype) (indirect). PMID 30397315

Regulator: SWI/SNF ACTL6A-ARID1A-SMARCA2 variant
Identifier: SIGNOR-C470
Members: ARID1A, ACTL6A, SMARCA2, ACTB, SMARCB1, SMARCD3, SMARCC2, SMARCC1, SMARCD2, SMARCE1, SMARCD1